Level of organisation: Cellular
Cell type: endothelial cell of vascular tree
Component: process catalytic activity (GO:0003824), object nitric oxide synthase, endothelial (PR:000011328), action decreased
Component: process catalytic activity (GO:0003824), object AKT kinase (PR:000029189), action decreased
Upstream events: Peptide Oxidation
Downstream events: KE6 : Depletion, Nitric Oxide
Taxa (evidence): Homo sapiens (high), Bos taurus (high), Rattus norvegicus (high), Mus musculus (high)
Life stages: All life stages
Sex: Unspecific

Name: KE5 : Decrease, AKT/eNOS activity
Key event 973, AOP-Wiki

Part of:
- Peptide Oxidation Leading to Hypertension (AOP 149, as key event)

How it works:
Endothelial nitric oxide synthase (eNOS) is responsible for the generation of nitric oxide (NO), which is an important regulator of vascular homeostasis. The activity of eNOS can be regulated through calmodulin-mediated dimerization, tetrahydrobiopterin-mediated conversion of L-arginine to L-citrulline, protein-protein interactions with heat shock protein 90 and caveolin, S-nitrosylation, acetylation and phosphorylation (Atochin et al., 2007; Qian and Fulton, 2013). eNOS has been shown to be phosphorylated at multiple sites including tyrosine (Y), serine (Ser) and threonine (Thr) residues. Serine-threonine protein kinase AKT, a multifunctional regulator of cellular processes like glucose metabolism and proliferation, can directly phosphorylate eNOS at Ser1177/Ser1179, leading to increased eNOS enzymatic activity and subsequent NO production (Dimmeler et al., 1999; Fulton et al., 1999). Inhibition of AKT or a mutation of the AKT phosphorylation site on eNOS attenuates eNOS phosphorylation and its activity, resulting in decreased NO bioavailability and endothelial dysfunction (Dimmler et al. 1999)

How it is measured or detected:
Western blot analysis can be performed to determine the expression levels of phosphorylated eNOS, phosphorylated Akt, total Akt and total eNOS proteins using the appropriate anti-phospho-eNOS, anti-phospho-Akt, anti-eNOS, and anti-Akt antibodies. Alternatively, eNOS activity can be measured using the conversion of L-arginine to L-citrulline assay.
ELISA kits for AKT/eNOS and phospho AKT/eNOS expression are commercially available.

Taxonomic applicability:
Decreased Akt and eNOS activity was observed in humans, cows, mice and rats following exposure to stressors.
Cigarette smoke exposure was shown to inhibit the phosphorylation of AKT and eNOS in VEGF-stimulated human umbilical vein endothelial cells (HUVECs), resulting in decreased NO levels (Michaud et al. 2006).
In rat aortic rings, exposure to methylglyoxal and high concentrations of glucose decreased endothelium-dependent relaxation. Further experiments in rat endothelial cells and HUVECs demonstrated a reduction in eNOS phosphorylation and activity, and reduced NO levels in response to the same stressors (Dhar et al. 2010).
In bovine aortic endothelial cells, AKT and eNOS phosphorylation were decreased following exposure to the peroxynitrite source; SIN-1, with an associated reduction in NO bioavailability. These effects were ameliorated by treatment with the ROS scavenger DMPO (Das et al. 2014).
eNOS knockout mice are routinely used as models of hypertension. Such mice display reduced bioavailability of NO and impaired vasodilation (Huang et al. 1995).
Reduced AKT/eNOS phosphorylation was reported under conditions of hyperglycaemia (in mice) and in HUVECs following treatment with high concentrations of glucose. Aortic rings from hyperglycaemic mice demonstrated impaired vasodilation. Resveratrol treatment was shown to improve vasodilation and eNOS phosphorylation in wild-type mice, but not AKT knockout mice. Transfection of HUVECs with AKT siRNA abolished resveratrol-enhanced eNOS phosphorylation and NO release (Li et al. 2017),

References:
Atochin, D.N., Wang, A., Liu, V.W.T., Critchlow, J.D., Dantas, A.P.V., Looft-Wilson, R., Murata, T., Salomone, S., Shin, H.K., Ayata, C., et al. (2007). The phosphorylation state of eNOS modulates vascular reactivity and outcome of cerebral ischemia in vivo. J. Clin. Invest. 117, 1961–1967.
Das A, Gopalakrishnan B, Druhan LJ, Wang TY, De Pascali F, Rockenbauer A, Racoma I, Varadharaj S, Zweier JL, Cardounel AJ, Villamena FA. Reversal of SIN-1-induced eNOS dysfunction by the spin trap, DMPO, in bovine aortic endothelialcells via eNOS phosphorylation. Br J Pharmacol. 2014, 171(9):2321-34. doi: 10.1111/bph.12572.
Dhar A, Dhar I, Desai KM, Wu L. Methylglyoxal scavengers attenuate endothelial dysfunction induced by methylglyoxal and high concentrations of glucose. Br J Pharmacol. 2010, 161(8):1843-56.
Dimmeler, S., Fleming, I., Fisslthaler, B., Hermann, C., Busse, R., and Zeiher, A.M. (1999). Activation of nitric oxide synthase in endothelial cells by Akt-dependent phosphorylation. Nature 399, 601–605.
Fulton, D., Gratton, J.P., McCabe, T.J., Fontana, J., Fujio, Y., Walsh, K., Franke, T.F., Papapetropoulos, A., and Sessa, W.C. (1999). Regulation of endothelium-derived nitric oxide production by the protein kinase AKT. Nature 399, 597–601.
Huang PL, Huang Z, Mashimo H, Bloch KD, Moskowitz MA, Bevan JA, Fishman MC. Hypertension in mice lacking the gene for endothelial nitric oxide synthase. Nature. 1995, 377(6546):239-42.
Li JY, Huang WQ, Tu RH, Zhong GQ, Luo BB, He Y. Resveratrol rescues hyperglycemia-induced endothelial dysfunction via activation of Akt. Acta Pharmacol Sin. 2017, 38(2):182-191.
Michaud SE, Dussault S, Groleau J, Haddad P, Rivard A.J. Cigarette smoke exposure impairs VEGF-induced endothelial cell migration: role of NO and reactive oxygen species. Mol Cell Cardiol. 2006 Aug;41(2):275-84.
Qian, J., and Fulton, D. (2013). Post-translational regulation of endothelial nitric oxide synthase in vascular endothelium. Oxid. Physiol. 4, 347.